MNXR104762: Tetraacyldisaccharide 4'kinase

Reaction: lipid A disaccharide (E. coli) (MNXM1370477) + ATP (MNXM3) = H(+) (MNXM1) + ADP (MNXM40333) + lipid IVA (E. coli) (MNXM731760)
Mass and charge balanced.
Compounds:
- lipid A disaccharide (E. coli) (MNXM1370477; chebi:58466), C68H127N2O20P, charge -2, SMILES CCCCCCCCCCC[C@@H](O)CC(=O)N[C@H]1[C@H](OC[C@H]2O[C@H](OP(=O)([O-])[O-])[C@H](NC(=O)C[C@H](O)CCCCCCCCCCC)[C@@H](OC(=O)C[C@H](O)CCCCCCCCCCC)[C@@H]2O)O[C@H](CO)[C@@H](O)[C@@H]1OC(=O)C[C@H](O)CCCCCCCCCCC
- ATP (MNXM3; chebi:30616), C10H12N5O13P3, charge -4, SMILES NC1=NC=NC2=C1N=CN2[C@@H]1O[C@H](COP(=O)([O-])OP(=O)([O-])OP(=O)([O-])[O-])[C@@H](O)[C@H]1O
- H(+) (MNXM1; mnx:PROTON), H, charge 1, SMILES [H+]
- ADP (MNXM40333; chebi:456216), C10H12N5O10P2, charge -3, SMILES NC1=NC=NC2=C1N=CN2[C@@H]1O[C@H](COP(=O)([O-])OP(=O)([O-])[O-])[C@@H](O)[C@H]1O
- lipid IVA (E. coli) (MNXM731760; chebi:58603), C68H126N2O23P2, charge -4, SMILES CCCCCCCCCCC[C@@H](O)CC(=O)N[C@H]1[C@H](OC[C@H]2O[C@H](OP(=O)([O-])[O-])[C@H](NC(=O)C[C@H](O)CCCCCCCCCCC)[C@@H](OC(=O)C[C@H](O)CCCCCCCCCCC)[C@@H]2O)O[C@H](CO)[C@@H](OP(=O)([O-])[O-])[C@@H]1OC(=O)C[C@H](O)CCCCCCCCCCC
EC numbers: 2.7.1.130 (tetraacyldisaccharide 4'-kinase)

The same reaction in each source database:
- BiGG TDSK (Tetraacyldisaccharide 4'kinase): ADP C10H12N5O10P2 + H+ + 2,3,2'3'-Tetrakis(beta-hydroxymyristoyl)-D-glucosaminyl-1,6-beta-D-glucosamine 1,4'-bisphosphate = ATP C10H12N5O13P3 + Lipid A Disaccharide
- KEGG R04657 (ATP:2,3,2',3'-tetrakis(3-hydroxytetradecanoyl)-D-glucosaminyl-beta-D-1,6-glucosaminyl-alpha-phosphate 4-O'-phosphotransferase): ATP + Lipid A disaccharide <=> ADP + 2,3,2'3'-Tetrakis(3-hydroxytetradecanoyl)-D-glucosaminyl-1,6-beta-D-glucosamine 1,4'-bisphosphate
- MetaCyc TETRAACYLDISACC4KIN-RXN: lipid A disaccharide (E. coli) + ATP => lipid IVA (E. coli) + ADP + H+
- Rhea 20700: lipid A disaccharide (E. coli) + ATP = lipid IVA (E. coli) + ADP + H(+)
- ModelSEED rxn03181 (ATP:2,3,2',3'-tetrakis(3-hydroxytetradecanoyl)-D-glucosaminyl-beta-D-1,6-glucosaminyl-alpha-phosphate 4-O'-phosphotransferase; ATP:2,3,2',3'-tetrakis(3-hydroxytetradecanoyl)-D-glucosaminyl-beta-; ATP:2,3,2',3'-tetrakis(3-hydroxytetradecanoyl)-D-glucosaminyl-beta-D-1,6-glucosaminyl-beta-phosphate 4'-O-phosphotransferase; D-1,6-glucosaminyl-beta-phosphate 4-O'-phosphotransferase; R04657; Tetraacyldisaccharide 4'kinase; lipid-A 4'-kinase; tetraacyldisaccharide 4'-kinase): ATP + Lipid A disaccharide = ADP + H+ + Lipid IV(A)
- ModelSEED rxn27286 (lipid-A 4'-kinase; ATP:2,3,2',3'-tetrakis(3-hydroxytetradecanoyl)-D-glucosaminyl-beta-; ATP:2,3,2',3'-tetrakis(3-hydroxytetradecanoyl)-D-glucosaminyl-beta-D-1,6-glucosaminyl-alpha-phosphate 4-O'-phosphotransferase; ATP:2,3,2',3'-tetrakis(3-hydroxytetradecanoyl)-D-glucosaminyl-beta-D-1,6-glucosaminyl-beta-phosphate 4'-O-phosphotransferase; D-1,6-glucosaminyl-beta-phosphate 4-O'-phosphotransferase; TETRAACYLDISACC4KIN-RXN.p; Tetraacyldisaccharide 4'kinase; tetraacyldisaccharide 4'-kinase): ATP + Lipid A disaccharide = ADP + H+ + Lipid IV(A)
